TAL1: innate immunity interactions
Curated in InnateDB. Organism: Homo sapiens.

- NFKB1 physically interacts with TAL1 (physical interaction). chromatin immunoprecipitation assays, T cell, acute lymphoblastic leukemia cell line, PMID 16778171; electrophoretic mobility shift assay, PMID 16778171
- TAL1 interacts with GATA2 (physical association; GATA2 dna). chromatin immunoprecipitation assay, lymphocyte, chronic myeloid leukemia cell line, PMID 28216155
- TAL1 interacts with SLC4A1 (physical association; SLC4A1 dna). chromatin immunoprecipitation assay, lymphocyte, chronic myeloid leukemia cell line, PMID 28216155
- TAL1 interacts with SPI1 (physical association; SPI1 dna). chromatin immunoprecipitation assay, lymphocyte, chronic myeloid leukemia cell line, PMID 28216155